curacin A biosynthesis (MetaCyc pathway; reactions matched in BKMS-react)

- malonyl-S-ACP decarboxylase (EC 4.1.1.87) [Bacillus subtilis subsp. subtilis str. 168 pksF]; malonyl-CoA decarboxylase (EC 4.1.1.9) [Homo sapiens MLYCD; Mus musculus Mlycd]; carboxymethylproline synthase (EC 2.3.1.226); chalcone synthase (EC 2.3.1.74) [Arabidopsis thaliana CHS; Bacillus subtilis subsp. subtilis str. 168 bcsA]: malonyl-CoA = acetyl-CoA + CO2
   note: natural substrates
   ids: KEGG R00233; MetaCyc MALONYL-COA-DECARBOXYLASE-RXN; SABIO-RK 750; BRENDA BR340
- no enzyme assigned: holo ACPI domain within [CurA pks] + malonyl-CoA = malonyl-ACPI domain within [CurA pks] + coenzyme A
   note: natural substrates, protein
   ids: MetaCyc RXN-23036
- no enzyme assigned: holo [CurB acyl-carrier protein] + malonyl-CoA = malonyl-[CurB acyl-carrier protein] + coenzyme A
   note: natural substrates, generic, protein
   ids: MetaCyc RXN-23038
- no enzyme assigned: 2-[(1R,2S)-2-methylcyclopropyl]-4,5-dihydro-1,3-thiazole-4-carboxyl--[L-cysteinyl-carrier protein] + holo acp domain within [CurG pks] + malonyl-CoA + NADPH + H+ = curacin intermediate-[CurG pks] + holo-[L-cysteinyl-carrier protein] + CO2 + coenzyme A + NADP+
   note: natural substrates, generic, protein
   ids: MetaCyc RXN-23047
- no enzyme assigned: curacin intermediate-[CurG pks] + holo acp domain within [CurH pks] + malonyl-CoA + NADPH + H+ = curacin intermediate-[CurH pks] + holo acp domain within [CurG pks] + CO2 + coenzyme A + H2O + NADP+
   note: natural substrates, generic, protein
   ids: MetaCyc RXN-23048
- no enzyme assigned: curacin intermediate-[CurH pks] + holo acp domain within [CurI pks] + malonyl-CoA + NADPH + H+ = curacin intermediate-[CurI pks] + holo acp domain within [CurH pks] + CO2 + coenzyme A + NADP+
   note: natural substrates, generic, protein
   ids: MetaCyc RXN-23049
- no enzyme assigned: curacin intermediate-[CurI pks] + holo acp domain within [CurJ pks] + malonyl-CoA + S-adenosyl-L-methionine + NADPH + H+ = curacin intermediate-[CurJ pks] + holo acp domain within [CurI pks] + CO2 + coenzyme A + S-adenosyl-L-homocysteine + NADP+ + H2O
   note: natural substrates, generic, protein
   ids: MetaCyc RXN-23050
- no enzyme assigned: curacin intermediate-[CurJ pks] + holo acp domain within [CurK pks] + malonyl-CoA + NADPH + H+ = curacin intermediate-[CurK pks] + holo acp domain within [CurJ pks] + CO2 + coenzyme A + NADP+ + H2O
   note: natural substrates, generic, protein
   ids: MetaCyc RXN-23051
- no enzyme assigned: curacin intermediate-[CurK pks] + holo acp domain within [CurL pks] + malonyl-CoA + NADPH + H+ + S-adenosyl-L-methionine = curacin intermediate-[CurL pks] + holo acp domain within [CurK pks] + coenzyme A + NADP+ + CO2 + S-adenosyl-L-homocysteine
   note: natural substrates, generic, protein
   ids: MetaCyc RXN-23052
- no enzyme assigned: curacin intermediate-[CurL pks] + holo acp domain within [CurM pks] + malonyl-CoA + NADPH + H+ = curacin intermediate-[CurM pks] + holo acp domain within [CurL pks] + coenzyme A + NADP+ + CO2
   note: natural substrates, generic, protein
   ids: MetaCyc RXN-23053
- L-cysteine-[L-cysteinyl-carrier protein] ligase (EC 6.2.1.69): ATP + L-cysteine + holo-[L-cysteinyl-carrier protein] = AMP + diphosphate + L-cysteinyl-[L-cysteinyl-carrier protein]
   note: natural substrates, protein
   ids: MetaCyc RXN-19464; BRENDA BR53311
-  (EC 1.14.11): (S)-3-hydroxy-3-methylglutaryl-ACPI domain within [CurA pks] + dioxygen + chloride + 2-oxoglutarate + H+ = (S)-4-chloro-3-hydroxy-3-methylglutaryl-ACPI domain within [CurA pks] + H2O + succinate + CO2
   note: natural substrates, protein
   ids: MetaCyc RXN-23041
-  (EC 2.8.2): 3'-phosphoadenylyl-sulfate + curacin intermediate-[CurM pks] = sulfated curacin intermediate-[CurM pks] + adenosine 3,5'-bisphosphate + H+
   note: natural substrates, generic
   ids: MetaCyc RXN-23055
- no enzyme assigned: holo ACPL domain within [CurA pks] + acetyl-CoA = acetyl-ACPL domain within [CurA pks] + coenzyme A
   note: natural substrates, protein
   ids: MetaCyc RXN-23035
- no enzyme assigned: acetyl-ACPL domain within [CurA pks] + malonyl-ACPI domain within [CurA pks] + H+ = acetoacetyl-ACPI domain within [CurA pks] + holo ACPL domain within [CurA pks] + CO2
   note: natural substrates, protein
   ids: MetaCyc RXN-23037
- no enzyme assigned: malonyl-[CurB acyl-carrier protein] + H+ = acetyl-[CurB acyl-carrier protein] + CO2
   note: natural substrates, generic, protein
   ids: MetaCyc RXN-23039
- no enzyme assigned: (1R,2S)-2-methylcyclopropane-1-carboxyl-ACPI domain within [CurA pks] + L-cysteinyl-[L-cysteinyl-carrier protein] = 2-[(1R,2S)-2-methylcyclopropyl]-4,5-dihydro-1,3-thiazole-4-carboxyl--[L-cysteinyl-carrier protein] + holo ACPI domain within [CurA pks] + H2O + H+
   note: natural substrates, protein
   ids: MetaCyc RXN-23045
- no enzyme assigned: (S)-4-chloro-3-hydroxy-3-methylglutaryl-ACPI domain within [CurA pks] = 4-chloro-3-methylpent-2-enedioyl-ACPI domain within [CurA pks] + H2O
   note: natural substrates, protein
   ids: MetaCyc RXN-23042
- no enzyme assigned: sulfated curacin intermediate-[CurM pks] + H2O = curacin A + holo acp domain within [CurM pks] + CO2 + sulfate + H+
   note: natural substrates, generic, protein
   ids: MetaCyc RXN-23054
- hydroxymethylglutaryl-CoA synthase (EC 2.3.3.10) [Homo sapiens HMGCS1, HMGCS2; Mus musculus Hmgcs1, Hmgcs2; Saccharomyces cerevisiae S288C ERG13; Arabidopsis thaliana HMGS]: acetyl-[CurB acyl-carrier protein] + acetoacetyl-ACPI domain within [CurA pks] + H2O = (S)-3-hydroxy-3-methylglutaryl-ACPI domain within [CurA pks] + holo [CurB acyl-carrier protein] + H+
   note: natural substrates, generic, protein
   ids: MetaCyc RXN-23040
-  (EC 4.1.1): 4-chloro-3-methylpent-2-enedioyl-ACPI domain within [CurA pks] + H+ = 4-chloro-3-methylbut-2-enoyl-ACPI domain within [CurA pks] + CO2
   note: natural substrates, protein
   ids: MetaCyc RXN-23043
- no enzyme assigned: 4-chloro-3-methylbut-2-enoyl-ACPI domain within [CurA pks] + NADPH = (1R,2S)-2-methylcyclopropane-1-carboxyl-ACPI domain within [CurA pks] + chloride + NADP+
   note: natural substrates, protein
   ids: MetaCyc RXN-23044
Gene names in square brackets are Swiss-Prot proteins with that EC number.